Midn (MGI:MGI:1890222)
Organism: Mus musculus
Type: Gene Ontology causal activity model

Annotated activities:
- Midn has kinase binding [sequence orthology: PMID 24187134]
- Midn acts causally upstream of or within negative regulation of insulin secretion [sequence orthology: PMID 24187134]
- Midn acts causally upstream of or within negative regulation of glucokinase activity [sequence orthology: PMID 24187134]
Other statements:
- Midn (located in cytosol (part of hepatocyte)) [direct assay: PMID 24187134]
- Midn (located in cytosol (part of type B pancreatic cell)) [direct assay: PMID 24187134]
- Midn (located in not nucleolus) [sequence orthology: PMID 24187134]
- Midn (located in nucleolus) [direct assay: PMID 10974535]
- Midn (located in nucleus) [direct assay: PMID 24187134]